SynGO synapse annotation of Syne1
Organism: Rattus norvegicus
Type: Gene Ontology causal activity model
Rationale: Fig.2: "Association with F-actin anchors CPG2 in dendritic spines" Fig.3: "Binding to F-actin is attenuated by protein sequence directly preceding the F-actin association domain" Fig.4: "PKA phosphorylates CPG2 in the F-actin association domain in vivo. " Fig.5: "PKA phosphorylation is required for actin binding in vivo". Experimental description: - "Hippocampal and cortical neurons were derived from E18 Sprague-Dawley rat embryonic brains"
Gene products: Syne1

Annotated activities:
1. activity of Syne1 [RNAi, cell fractionation, cell-based assay, confocal microscopy, immunodetection assay, over expression analysis, qualitative western immunoblotting: PMID 24191017]
   occurs in: postsynaptic actin cytoskeleton (part of glutamatergic synapse (part of hippocampal formation)) [PMID 24191017]